Drug: Choline magnesium trisalicylate
KEGG drug D07694
Also called: Tricosal (TN)

Properties:
  Formula: (C7H5O3)3. C5H14NO. Mg
  Exact mass: 539.1642
  Mol weight: 539.8142

Efficacy:
  Analgesic, Anti-inflammatory, Antipyretic

Cross-references:
  PubChem: 96024460
